# flgM to flgL operon

Organism: Bacillus subtilis 168
Source: SubtiWiki

Genes in order:
1. flgM (BSU_35430): anti-SigD
2. yvyG
3. flgK (BSU_35410): flagellar hook-filament junction proteins
4. flgL (BSU_35400): flagellar hook-filament junction proteins

Activated by: comK, degU
Repressed by: scoC
Sigma factor: sigA, sigD
